# FRUIT_ABSCISSION_ZONE

Organism: Arabidopsis thaliana
Source: PlantGSEA

PO:0006503 fruit abscission zone

Genes (15):
MLO3, TCH2, CBF2, MLO4, NRP1, MLO2, SBT3.5, MLO12, MLO8, ARIA, IDL4, MLO11, OPR1, MLO6, IDL2

Collection: other
